Ortholog: bone morphogenetic protein receptor type-1B
KEGG ortholog K13578
Symbol: BMPR1B, ALK6, CDw293
EC: 2.7.11.30

Pathways:
- MAPK signaling pathway - fly (map04013)
- Cytokine-cytokine receptor interaction (map04060)
- Hormone signaling (map04081)
- TGF-beta signaling pathway (map04350)
- Axon guidance (map04360)
- Hippo signaling pathway (map04390)
- Signaling pathways regulating pluripotency of stem cells (map04550)
- Fluid shear stress and atherosclerosis (map05418)

Diseases:
- Acromesomelic dysplasia, Demirhan type (H00468)
- Brachydactyly (H00482)
- Acromesomelic dysplasia (H02543)

Functional classification:
- KEGG Orthology (KO) > Brite Hierarchies > Protein families: metabolism > Protein kinases
- KEGG Orthology (KO) > Brite Hierarchies > Protein families: signaling and cellular processes > CD molecules
- Enzymes > 2. Transferases > 2.7  Transferring phosphorus-containing groups > 2.7.11  Protein-serine/threonine kinases > 2.7.11.30  receptor protein serine/threonine kinase
- Protein kinases > Receptor serine/threonine kinases (RSTK): TKL group > TGFBR1 family [OT]
- CD molecules > Proteins

Genes in model organisms:
- Homo sapiens (human): BMPR1B
- Mus musculus (house mouse): Bmpr1b
- Drosophila melanogaster (fruit fly): tkv
- Caenorhabditis elegans (nematode): sma-6
- Rattus norvegicus (rat): Bmpr1b
- Danio rerio (zebrafish): bmpr1ba

Cross-references:
- GO: 0005025

References:
- Ide H et al. Cloning of human bone morphogenetic protein type IB receptor (BMPR-IB) and its expression in prostate cancer in comparison with other BMPRs. Oncogene 14:1377-82 (1997) PMID:9178898
- Graul-Neumann LM et al. Homozygous missense and nonsense mutations in BMPR1B cause acromesomelic chondrodysplasia-type Grebe. Eur J Hum Genet 22:726-33 (2014) doi:10.1038/ejhg.2013.222
